Reactions and enzymes of one metabolic pathway
- bacterial luciferase (EC 1.14.14.3): a long-chain aldehyde + FMNH2 + O2 = a long-chain fatty acid + FMN + H2O + hnu
   note: natural substrates, generic
   ids: MetaCyc ALKANAL-MONOOXYGENASE-FMN-LINKED-RXN; BRENDA BR33726
- ferredoxin-NADP+ reductase (EC 1.18.1.2) [Escherichia coli K-12 fpr; Arabidopsis thaliana LFNR1, LFNR2, RFNR1, RFNR2; Bacillus subtilis subsp. subtilis str. 168 ycgT, yumC];  (EC 1.5.1); flavin reductase (NADPH) (EC 1.5.1.30) [Homo sapiens BLVRB; Mus musculus Blvrb]; flavin reductase (NADH) (EC 1.5.1.36); FMN reductase (NADPH) (EC 1.5.1.38) [Saccharomyces cerevisiae S288C ARO2; Escherichia coli K-12 ssuE; Bacillus subtilis subsp. subtilis str. 168 nfrA1]; FMN reductase [NAD(P)H] (EC 1.5.1.39) [Saccharomyces cerevisiae S288C LOT6; Bacillus subtilis subsp. subtilis str. 168 nfrA2]; riboflavin reductase [NAD(P)H] (EC 1.5.1.41) [Escherichia coli K-12 fre]; FMN reductase (NADH) (EC 1.5.1.42) [Escherichia coli K-12 rutF]; FAD reductase [NAD(P)H] (EC 1.5.1.45): FMNH2 + NADP+ = FMN + NADPH + H+
   note: see R05705 (NADH); natural substrates
   ids: KEGG R05706; MetaCyc FMNREDUCT-RXN,RXN-12444; SABIO-RK 5302; BRENDA BR36899
- phenol 2-monooxygenase (NADPH) (EC 1.14.13.7); rubredoxin-NAD(P)+ reductase (EC 1.18.1.4);  (EC 1.5.1); flavin reductase (NADPH) (EC 1.5.1.30) [Homo sapiens BLVRB; Mus musculus Blvrb]; flavin reductase (NADH) (EC 1.5.1.36); FAD reductase (NADH) (EC 1.5.1.37); FMN reductase (NADPH) (EC 1.5.1.38) [Saccharomyces cerevisiae S288C ARO2; Escherichia coli K-12 ssuE; Bacillus subtilis subsp. subtilis str. 168 nfrA1]; FMN reductase [NAD(P)H] (EC 1.5.1.39) [Saccharomyces cerevisiae S288C LOT6; Bacillus subtilis subsp. subtilis str. 168 nfrA2]; riboflavin reductase [NAD(P)H] (EC 1.5.1.41) [Escherichia coli K-12 fre]; FMN reductase (NADH) (EC 1.5.1.42) [Escherichia coli K-12 rutF]: FMNH2 + NAD+ = FMN + NADH + H+
   note: see R05706 (NADPH); natural substrates
   ids: KEGG R05705; MetaCyc FMNREDUCT-RXN_WOP,RXN-9510; SABIO-RK 5301; BRENDA BR36899_WOP
- carboxylesterase (EC 3.1.1.1) [Homo sapiens CES1, CES2, CES3, CES5A, OVCA2; Mus musculus Ces1c, Ces1d, Ces1e, Ces1f, Ces1, Ces3a, Ces3b, Ces5a, Ovca2; Escherichia coli K-12 frsA; Arabidopsis thaliana CXE11, CXE12, CXE13, CXE16, CXE17, CXE18, CXE1, CXE20, CXE2, CXE3, CXE4, CXE5; Bacillus subtilis subsp. subtilis str. 168 est, nap, ybfK]; acylglycerol lipase (EC 3.1.1.23) [Homo sapiens ABHD12, ABHD2, ABHD6, ABHD16A, LIPE, MGLL; Mus musculus Abhd12, Abhd2, Abhd6, Abhd16a, Lipe, Mgll; Saccharomyces cerevisiae S288C MGL2, YJU3]; lysophospholipase (EC 3.1.1.5) [Homo sapiens LIPC, ASPG, PLA2G4A, PLA2G4B, PLA2G4C, PLA2G15, PLB1, PNPLA6, PNPLA7, PNPLA8, PLA2G6; Mus musculus Lipc, Aspg, Pla2g4a, Pla2g4b, Pla2g4c, Pla2g15, Plb1, Pnpla6, Pnpla7, Pnpla8, Pla2g6; Saccharomyces cerevisiae S288C NTE1, PLB1, PLB2, PLB3; Escherichia coli K-12 pldB, tesA];  (EC 3.1.2); acetyl-CoA hydrolase (EC 3.1.2.1) [Homo sapiens ACOT12, ACOT8, ACAA2; Mus musculus Acot12, Acot8, Acaa2; Saccharomyces cerevisiae S288C ACH1, EAT1]; palmitoyl-CoA hydrolase (EC 3.1.2.2) [Homo sapiens ACOT11, ACOT13, ACOT1, ACOT2, ACOT4, ACOT8, ACOT9, BAAT, ACOT7, MBLAC2, PLA2G6, PPT1; Mus musculus Acot11, Acot13, Acot1, Acot2, Acot3, Acot5, Acot8, Acot9, Baat, Acot7, Mblac2, Pla2g6; Saccharomyces cerevisiae S288C TES1; Escherichia coli K-12 tesA; Arabidopsis thaliana ACH2]; acyl-CoA hydrolase (EC 3.1.2.20) [Saccharomyces cerevisiae S288C ATF1; Escherichia coli K-12 tesB, yigI; Arabidopsis thaliana CNTE1, ACH2]; palmitoyl[protein] hydrolase (EC 3.1.2.22) [Homo sapiens ABHD17A, ABHD17B, ABHD17C, ABHD10, CLN5, CPT1C, DESI1, DESI2, LYPLA1, LYPLA2, LYPLAL1, PPT1; Mus musculus Abhd17a, Abhd17b, Abhd17c, Abhd10, Cln5, Cpt1c, Desi1, Desi2, Lypla1, Lypla2, Lyplal1, Ppt1; Saccharomyces cerevisiae S288C YLR118C]; phenylacetyl-CoA hydrolase (EC 3.1.2.25); acetyl-CoA C-acyltransferase (EC 2.3.1.16) [Homo sapiens HADHB, SCP2, ACAA1, ACAA2; Mus musculus Hadhb, Scp2, Acaa1a, Acaa1b, Acaa2; Saccharomyces cerevisiae S288C POT1; Escherichia coli K-12 fadA, fadI; Arabidopsis thaliana KAT1, PED1, KAT5; Bacillus subtilis subsp. subtilis str. 168 fadA]: palmitoyl-CoA + H2O = CoA + palmitate
   note: natural substrates
   ids: KEGG R01274,R08174; MetaCyc PALMITOYL-COA-HYDROLASE-RXN,RXN-16395,RXN-9624; SABIO-RK 1490,6573; BRENDA BR48147,BS115468
- long-chain-fatty-acid-protein ligase (EC 6.2.1.19): [LuxE]-L-cysteine + long-chain fatty acid + ATP = [LuxE]-S-(long-chain fatty acyl)-L-cysteine + diphosphate + AMP
   note: natural substrates, generic
   ids: MetaCyc 6.2.1.19-RXN
- long-chain acyl-protein thioester reductase (EC 1.2.1.50): long-chain fatty aldehyde + [LuxE]-L-cysteine + NADP+ = [LuxE]-S-(long-chain fatty acyl)-L-cysteine + NADPH + H+
   note: natural substrates, generic
   ids: MetaCyc RXN-17107
- oleoyl-[acyl-carrier-protein] hydrolase (EC 3.1.2.14) [Homo sapiens FASN, OLAH; Mus musculus Fasn, Olah; Saccharomyces cerevisiae S288C FAS1; Escherichia coli K-12 tesA; Arabidopsis thaliana FATA, FATA2]: long-chain fatty acyl-[acyl-carrier protein] + H2O = long-chain fatty acid + soluble [acyl-carrier protein] + H+
   note: natural substrates, generic, protein
   ids: MetaCyc RXN-17108
Gene names in square brackets are Swiss-Prot proteins with that EC number.

Pathway: bacterial bioluminescence (MetaCyc pathway; reactions matched in BKMS-react)